T-type calcium channel modulation by hydrogen sulfide in neuropathic pain conditions
T-type calcium channel modulation by hydrogen sulfide in neuropathic pain conditions. Maricruz Rangel-Galván, et al. Front Pharmacol. 2023;14:1212800. PMC10387653, F3

Neuropathic pain involves neuro-immune crosstalk. The peripheral nerve macrophages/spinal microglia (Mφ) accumulate after a nerve injury around nociceptors and DRG, inducing a variety of mediators, such as IL-6, IL-1β, and CSE enzyme. A close-up shows a schematic representation of some elements of the indirect regulation via Cav3.2 channels: 1) IL-6 (red) binds to sIL-6R (blue) and induces homodimerization of gp130 (purple) to activate the JAK signaling cascade that triggers upregulation of the Cav3.2 channel in DRG neurons; 2) the IL-1β (orange) binds to IL1R (brown), producing a second messenger pathway; 3) the reducing agents, such as L-cysteine (L-Cys) and H2S molecule, augment T-currents, while the oxidizing agents, such as ascorbic acid (AcA), α-Lipoic acid (α-LA), and Zn2+ ion, inhibit T-currents, both processes occur through the H191 residue; 4) the Cav3.2 channel can be phosphorylated through kinases, such as PKA, PKC, PKG, and PLC enzymes; 5) the Cav3.2 channel can be regulated through the glycosylation site; and 6) the expression of the Cav3.2 channel is regulated by USP5, a deubiquitinating enzyme that protects the channel from proteasomal degradation.
